MNXR202547: reaction in the MetaNetX namespace

Reaction: NADH + 2-methylcyclohexanone + H(+) + NH4(+) = (1S)-2-methyl-cyclohexylamine + NAD(+) + H2O
Mass and charge balanced.
Compounds:
- NADH (MNXM10; chebi:57945), C21H27N7O14P2, charge -2, SMILES NC(=O)C1=CN([C@@H]2O[C@H](COP(=O)([O-])OP(=O)([O-])OC[C@H]3O[C@@H](N4C=NC5=C4N=CN=C5N)[C@H](O)[C@@H]3O)[C@@H](O)[C@H]2O)C=CC1
- 2-methylcyclohexanone (MNXM116900; chebi:195390), C7H12O, charge 0, SMILES CC1CCCCC1=O
- H(+) (MNXM1; mnx:PROTON), H, charge 1, SMILES [H+]
- NH4(+) (MNXM729302; chebi:28938), H4N, charge 1, SMILES [H][N+]([H])([H])[H]
- (1S)-2-methyl-cyclohexylamine (MNXM1379522; chebi:195387), C7H16N, charge 1, SMILES CC1CCCC[C@@H]1[NH3+]
- NAD(+) (MNXM8; chebi:57540), C21H26N7O14P2, charge -1, SMILES NC(=O)C1=CC=C[N+]([C@@H]2O[C@H](COP(=O)([O-])OP(=O)([O-])OC[C@H]3O[C@@H](N4C=NC5=C4N=CN=C5N)[C@H](O)[C@@H]3O)[C@@H](O)[C@H]2O)=C1
- H2O (WATER; mnx:WATER), H2O, charge 0, SMILES [H]O[H]

The same reaction in each source database:
- Rhea 76903: (1S)-2-methyl-cyclohexylamine + NAD(+) + H2O = 2-methylcyclohexanone + NH4(+) + NADH + H(+)
